Reaction: L-Alanine + Glyoxylate <-> Pyruvate + Glycine (SABIO-RK)

Arabidopsis thaliana: alanine---glyoxylate transaminase (EC 2.6.1.44), AGT1 (Q56YA5). Source: Peroxisomal alanine : glyoxylate aminotransferase (AGT1) is a photorespiratory enzyme with multiple substrates in Arabidopsis thaliana (PMID 11309139).
  Glyoxylate + L-Alanine => Glycine + Pyruvate; cofactor Pyridoxal phosphate; recombinant; pH 7; Km(L-Alanine) 0.1012 M, concentration(Pyridoxal phosphate) 0.0001 M, concentration(Glyoxylate) 0.001 M, concentration(L-Alanine) 0.0001 to 0.2 M
  L-Alanine + Glyoxylate => Pyruvate + Glycine; cofactor Pyridoxal phosphate; recombinant; pH 7; concentration(L-Alanine) 0.2 M, Km(Glyoxylate) 7e-05 M, concentration(Glyoxylate) 2.5e-05 to 0.01 M, concentration(Pyridoxal phosphate) 0.0001 M
Arabidopsis thaliana: serine---glyoxylate transaminase (EC 2.6.1.45), AGT1 (Q56YA5). Source: Properties of serine:glyoxylate aminotransferase purified from Arabidopsis thaliana leaves (PMID 18235971).
  Glyoxylate + L-Alanine => Glycine + Pyruvate; tissue leaf; cofactor Pyridoxal phosphate; rate law Michaelis-Menten; pH 8, 30 °C; Vmax 5.7e-05 mol s^-1 g^-1, kcat/Km(L-Alanine) 2288 M^-1 s^-1, Km(L-Alanine) 0.00125 M, concentration(Glyoxylate) 0.01 M, kcat 2.86 s^-1, concentration(Pyridoxal phosphate) 2e-05 M, concentration(L-Alanine) 0.0001 to 0.0075 M
  L-Alanine + Glyoxylate => Pyruvate + Glycine; tissue leaf; cofactor Pyridoxal phosphate; rate law Michaelis-Menten; pH 8, 30 °C; concentration(Pyridoxal phosphate) 2e-05 M, Km(L-Alanine) 0.00058 M, concentration(L-Alanine) 0.0001 to 0.0075 M, concentration(Glyoxylate) 0.0005 M
  Glyoxylate + L-Alanine => Glycine + Pyruvate; tissue leaf; cofactor Pyridoxal phosphate; rate law Michaelis-Menten; pH 8, 30 °C; Km(Glyoxylate) 0.0005 M, concentration(L-Alanine) 0.03 M, concentration(Glyoxylate) 0.0001 to 0.0035 M, concentration(Pyridoxal phosphate) 2e-05 M
  Glycine + Pyruvate => Glyoxylate + L-Alanine; tissue leaf; cofactor Pyridoxal phosphate; rate law Michaelis-Menten; pH 8, 30 °C; Km(Glycine) 0.00125 M, concentration(Pyruvate) 0.0005 M, concentration(Glycine) 0.0005 to 0.0154 M, concentration(Pyridoxal phosphate) 2e-05 M
  Glycine + Pyruvate => Glyoxylate + L-Alanine; tissue leaf; cofactor Pyridoxal phosphate; rate law Michaelis-Menten; pH 8, 30 °C; Km(Pyruvate) 0.00022 M, concentration(Pyruvate) 0.0001 to 0.0005 M, concentration(Glycine) 0.0154 M, concentration(Pyridoxal phosphate) 2e-05 M
Arabidopsis thaliana: 4-aminobutyrate---pyruvate transaminase (EC 2.6.1.96), POP2 (Q94CE5). Source: Biochemical characterization, mitochondrial localization, expression, and potential functions for an Arabidopsis gamma-aminobutyrate transaminase that utilizes both pyruvate and glyoxylate (PMID 19264755).
  L-Alanine + Glyoxylate => Glycine + Pyruvate
  L-Alanine + Glyoxylate => Pyruvate + Glycine
Canis familiaris: alanine---glyoxylate transaminase (EC 2.6.1.44).
  L-Alanine + Glyoxylate => Glycine + Pyruvate; recombinant; pH 8.2; concentration(Glyoxylate) 0.002 M, Km(L-Alanine) 0.0039 M, concentration(L-Alanine) 0.04 M, Km(Glyoxylate) 0.00013 M
Felis silvestris catus: alanine---glyoxylate transaminase (EC 2.6.1.44).
  L-Alanine + Glyoxylate => Glycine + Pyruvate; recombinant; pH 8.2; Km(Glyoxylate) 0.0001 M, Km(L-Alanine) 0.003 M, concentration(Glyoxylate) 0.002 M, concentration(L-Alanine) 0.04 M
Homo sapiens: alanine---glyoxylate transaminase (EC 2.6.1.44), AGXT (P21549). Source: Functional synergism between the most common polymorphism in human alanine:glyoxylate aminotransferase and four of the most common disease-causing mutations (PMID 10960483).
  L-Alanine + Glyoxylate => Glycine + Pyruvate; tissue liver; cofactor Pyridoxal phosphate
  L-Alanine + Glyoxylate => Pyruvate + Glycine; tissue liver; cofactor Pyridoxal phosphate
Homo sapiens: kynurenine---oxoglutarate transaminase (EC 2.6.1.7), AADAT (Q8N5Z0). Source: Substrate specificity and structure of human aminoadipate aminotransferase/kynurenine aminotransferase II (PMID 18620547).
  L-Alanine + Glyoxylate => Glycine + Pyruvate; cofactor Pyridoxal phosphate; rate law Michaelis-Menten; recombinant; pH 7.4, 37 °C; concentration(Glyoxylate) 0.03 M, kcat 2.893 ± 0.72 s^-1, concentration(unknown compound) 0.04 mg/ml, concentration(Pyridoxal phosphate) 4e-05 M, concentration(L-Alanine) 0.00047 to 0.03 M, kcat/Km(L-Alanine) 150 M^-1 s^-1, Km(L-Alanine) 0.0194 ± 0.0092 M
Mus musculus: alanine---glyoxylate transaminase (EC 2.6.1.44).
  Glyoxylate + L-Alanine => Glycine + Pyruvate; recombinant; pH 8.2; Km(Glyoxylate) 0.0002 M, concentration(Glyoxylate) 0.002 M, Km(L-Alanine) 0.0014 M, concentration(L-Alanine) 0.04 M
  L-Alanine + Glyoxylate => Glycine + Pyruvate; recombinant; pH 8.2; Km(Glyoxylate) 0.00072 M, concentration(L-Alanine) 0.12 M, Km(L-Alanine) 0.025 M, concentration(Glyoxylate) 0.002 M
Rattus norvegicus: alanine---glyoxylate transaminase (EC 2.6.1.44).
  Glyoxylate + L-Alanine => Glycine + Pyruvate; recombinant; pH 8.2; concentration(L-Alanine) 0.12 M, concentration(Glyoxylate) 0.002 M, Km(L-Alanine) 0.03 M, Km(Glyoxylate) 0.001 M
  L-Alanine + Glyoxylate => Pyruvate + Glycine; rate law Michaelis-Menten; recombinant; pH 8, 30 °C; concentration(L-Alanine) 0.125 M, concentration(Pyridoxal phosphate) 5e-05 M, Vmax 9.017e-05 katal g^-1, Km(Glyoxylate) 3.36e-05 M
  L-Alanine + Glyoxylate => Pyruvate + Glycine; rate law Michaelis-Menten; pH 8, 30 °C; concentration(L-Alanine) 0.125 M, Vmax 0.0001 to 0.0001133 katal g^-1, Km(Glyoxylate) 2.64e-05 M, concentration(Pyridoxal phosphate) 5e-05 M
Rattus norvegicus: alanine---glyoxylate transaminase (EC 2.6.1.44), Agxt (P09139). Source: Characteristics of hepatic alanine-glyoxylate aminotransferase in different mammalian species (PMID 629740).
  Glyoxylate + L-Alanine => Pyruvate + Glycine; tissue liver; recombinant; pH 8.2; concentration(L-Alanine) 0.04 M, Km(L-Alanine) 0.0021 M, concentration(Glyoxylate) 0.002 M, Km(Glyoxylate) 7e-05 M
Saccharomyces cerevisiae: alanine---glyoxylate transaminase (EC 2.6.1.44).
  L-Alanine + Glyoxylate => Pyruvate + Glycine; rate law Michaelis-Menten; pH 8, 37 °C; concentration(Glyoxylate) 0.005 M, concentration(L-Alanine) 0.04 M, Km(L-Alanine) 0.0021 M, Vmax 8.5e-06 mol s^-1 g^-1
  Glyoxylate + L-Alanine => Pyruvate + Glycine; rate law Michaelis-Menten; pH 8, 37 °C; Vmax 8.5e-06 mol s^-1 g^-1, concentration(Glyoxylate) 0.005 M, concentration(L-Alanine) 0.04 M, Km(Glyoxylate) 0.0007 M
Saccharomyces cerevisiae: alanine---glyoxylate transaminase (EC 2.6.1.44), AGX1 (P43567). Source: Crystal structure and confirmation of the alanine:glyoxylate aminotransferase activity of the YFL030w yeast protein (PMID 16226833).
  Glyoxylate + L-Alanine => Pyruvate + Glycine; cofactor Pyridoxal phosphate; recombinant; pH 8, 37 °C; concentration(Pyridoxal phosphate) 5e-05 M, concentration(L-Alanine) 0 to 0.04 M, Vmax 0.002983 mol s^-1 g^-1, concentration(Glyoxylate) 0.01 M, Km(L-Alanine) 0.00226 M
  Glyoxylate + L-Alanine => Pyruvate + Glycine; cofactor Pyridoxal phosphate; recombinant; pH 8, 37 °C; Km(Glyoxylate) 0.00018 M, concentration(L-Alanine) 0.04 M, concentration(Glyoxylate) 0 to 0.01 M, concentration(Pyridoxal phosphate) 5e-05 M, Vmax 0.002667 mol s^-1 g^-1